MORF4 (Homo sapiens): relations recorded in Comparative Toxicogenomics Database

MORF4 is affected by benzo[a]pyrene [PMID 27901495]; butanal [PMID 26079696]; cadmium atom [PMID 24376830]; paracetamol [PMID 22230336].